RHEA:78587: eicosanoyl-CoA + O2 = (2E)-eicosenoyl-CoA + H2O2

Left side:
- eicosanoyl-CoA [icosanoyl-CoA(4−)]: CHEBI:57380; formula C41H70N7O17P3S, charge -4; SMILES CCCCCCCCCCCCCCCCCCCC(=O)SCCNC(=O)CCNC(=O)[C@H](O)C(C)(C)COP(=O)([O-])OP(=O)([O-])OC[C@H]1O[C@@H](n2cnc3c(N)ncnc32)[C@H](O)[C@@H]1OP(=O)([O-])[O-]
- O2 [dioxygen]: CHEBI:15379; formula O2, charge 0; SMILES O=O
Right side:
- (2E)-eicosenoyl-CoA [trans-2-icosenoyl-CoA(4−)]: CHEBI:74691; formula C41H68N7O17P3S, charge -4; SMILES CCCCCCCCCCCCCCCCC/C=C/C(=O)SCCNC(=O)CCNC(=O)[C@H](O)C(C)(C)COP(=O)([O-])OP(=O)([O-])OC[C@H]1O[C@@H](n2cnc3c(N)ncnc32)[C@H](O)[C@@H]1OP(=O)([O-])[O-]
- H2O2 [hydrogen peroxide]: CHEBI:16240; formula H2O2, charge 0; SMILES OO
Reaction SMILES (left to right): CCCCCCCCCCCCCCCCCCCC(=O)SCCNC(=O)CCNC(=O)[C@H](O)C(C)(C)COP(=O)([O-])OP(=O)([O-])OC[C@H]1O[C@@H](N2C=NC3=C2N=CN=C3N)[C@H](O)[C@@H]1OP(=O)([O-])[O-].O=O>>CCCCCCCCCCCCCCCCC/C=C/C(=O)SCCNC(=O)CCNC(=O)[C@H](O)C(C)(C)COP(=O)([O-])OP(=O)([O-])OC[C@H]1O[C@@H](N2C=NC3=C2N=CN=C3N)[C@H](O)[C@@H]1OP(=O)([O-])[O-].[H]OO[H]
Status: approved, chemically balanced.
Gene Ontology function: GO:0120524 long-chain fatty acyl-CoA oxidase activity
Specific form of: a long-chain 2,3-saturated fatty acyl-CoA + O2 = a long-chain (2E)-enoyl-CoA + H2O2 (RHEA:78851)

Enzymes curated in Swiss-Prot (7 proteins, 7 organisms):
- Homo sapiens (Human): ACOX1, Peroxisomal acyl-coenzyme A oxidase 1 (Q15067; physiological direction left-to-right; experimental; PMID:17458872)
- Bos taurus (Bovine): ACOX1, Peroxisomal acyl-coenzyme A oxidase 1 (Q3SZP5; physiological direction left-to-right; by similarity)
- Cavia porcellus (Guinea pig): ACOX1, Peroxisomal acyl-coenzyme A oxidase 1 (Q9Z1N0; physiological direction left-to-right; by similarity)
- Mus musculus (Mouse): Acox1, Peroxisomal acyl-coenzyme A oxidase 1 (Q9R0H0; physiological direction left-to-right; by similarity)
- Phascolarctos cinereus (Koala): ACOX1, Peroxisomal acyl-coenzyme A oxidase 1 (Q8HYL8; physiological direction left-to-right; by similarity)
- Pongo abelii (Sumatran orangutan) (Pongo pygmaeus abelii): ACOX1, Peroxisomal acyl-coenzyme A oxidase 1 (Q5RC19; physiological direction left-to-right; by similarity)
- Rattus norvegicus (Rat): Acox1, Peroxisomal acyl-coenzyme A oxidase 1 (P07872; physiological direction left-to-right; by similarity)
